# STAT4 (signal transducer and activator of transcription 4)

Organism: Homo sapiens
Source: CollecTRI2
Regulator class: DNA-binding transcription factor
Content: signed links from curated resources and from text mining of abstracts (ExTRI2); counts in brackets are statements of an increase or a decrease

Activated targets (92):
- ADRB2 (adrenoceptor beta 2): ExTRI2; PMID 32045471
- BCL6 (BCL6 transcription repressor): ExTRI2 (3 up, 1 down); PMID 29212666, 22195747, 29853448, 31570752
- BHLHE40 (basic helix-loop-helix family member e40): ExTRI2 (3 up, 0 down); PMID 37830760
- CCL11 (C-C motif chemokine ligand 11): ExTRI2; PMID 12646654
- CCL15 (C-C motif chemokine ligand 15): ExTRI2; PMID 12646654
- CCL17 (C-C motif chemokine ligand 17): ExTRI2; PMID 12646654
- CCL2 (C-C motif chemokine ligand 2): ExTRI2 (2 up, 0 down); PMID 15087447, 20027288
- CCL4L2 (C-C motif chemokine ligand 4 like 2): ExTRI2; PMID 28834572
- CCL5 (C-C motif chemokine ligand 5): ExTRI2 (6 up, 0 down); PMID 37264954, 12646654, 26285907, 28989066
- CCL7 (C-C motif chemokine ligand 7): ExTRI2; PMID 20027288
- CCR1 (C-C motif chemokine receptor 1): ExTRI2 (2 up, 0 down); PMID 37396582, 36865098
- CCR2 (C-C motif chemokine receptor 2): ExTRI2 (3 up, 0 down); PMID 36865098, 37396582, 26386214, 28107529
- CCR5 (C-C motif chemokine receptor 5): ExTRI2 (5 up, 1 down); PMID 11739505, 12115663
- CD274 (CD274 molecule): ExTRI2 (4 up, 0 down); PMID 38107057, 34667077
- CD4 (CD4 molecule): GEREDB; PMID 15087447, 15637551, 18606704
- CD40LG (CD40 ligand): ExTRI2 (2 up, 0 down); PMID 23765345
- CD63 (CD63 molecule): ExTRI2; PMID 36865098
- CD69 (CD69 molecule): ExTRI2; PMID 26386214
- CD86 (CD86 molecule): ExTRI2; PMID 26386214
- CD8A (CD8 subunit alpha): GEREDB; PMID 17575072
- CFH (complement factor H): ExTRI2 (3 up, 0 down); PMID 30987235
- CSF2 (colony stimulating factor 2): ExTRI2, CytReg, GEREDB (3 up, 0 down); PMID 26123499, 18802110
- CX3CL1 (C-X3-C motif chemokine ligand 1): ExTRI2; PMID 26285907
- CXCL10 (C-X-C motif chemokine ligand 10): ExTRI2; PMID 20027288, 26285907
- CXCL3 (C-X-C motif chemokine ligand 3): ExTRI2 (3 up, 0 down); PMID 28989066, 11257135, 18514749
- CXCL8 (C-X-C motif chemokine ligand 8): ExTRI2; PMID 35224833, 28989066
- EOMES (eomesodermin): ExTRI2; PMID 24231259
- FURIN (furin, paired basic amino acid cleaving enzyme): ExTRI2 (2 up, 0 down); PMID 25355923, 16627761
- FUT7 (fucosyltransferase 7): ExTRI2 (2 up, 0 down); PMID 11591774, 16099875
- GCNT1 (glucosaminyl (N-acetyl) transferase 1): ExTRI2 (2 up, 0 down); PMID 27505708, 11591774
- GZMB (granzyme B): ExTRI2; PMID 28877912, 31434804
- ICAM1 (intercellular adhesion molecule 1): ExTRI2; PMID 12709397
- IFNB1 (interferon beta 1): ExTRI2 (2 up, 0 down); PMID 26695369, 15226272
- IFNG (interferon gamma): ExTRI2, TRRUST, CytReg, GEREDB, DoRothEA_A (133 up, 10 down); PMID 9558063, 9642277, 12759422, 15522880, 20574006, 11801649, 24415943, 26123499 and 103 more
- IFNG-AS1 (IFNG regulatory antisense RNA 1): ExTRI2; PMID 22851706
- IKZF2 (IKAROS family zinc finger 2): ExTRI2; PMID 28975683
- IL10 (interleukin 10): ExTRI2, CytReg (6 up, 0 down); PMID 20620946, 18401353, 36217178, 18292228, 19646904, 27578456
- IL12B (interleukin 12B): ExTRI2 (2 up, 0 down); PMID 26285907, 22306691, 33446493, 22182694
- IL12RB2 (interleukin 12 receptor subunit beta 2): ExTRI2, GEREDB (4 up, 1 down); PMID 19359411, 17304212, 37546969
- IL13 (interleukin 13): ExTRI2, GEREDB; PMID 15728489, 27578456
- IL17A (interleukin 17A): ExTRI2, GEREDB (5 up, 2 down); PMID 17404271, 32213463, 30770344, 18453585, 20471290, 23001997, 36980810
- IL18R1 (interleukin 18 receptor 1): ExTRI2 (2 up, 1 down); PMID 17380127, 18714006, 15459017
- IL18RAP (interleukin 18 receptor accessory protein): ExTRI2; PMID 27095999, 11466347
- IL1B (interleukin 1 beta): ExTRI2 (2 up, 0 down); PMID 28834572, 18514749
- IL2 (interleukin 2): ExTRI2 (3 up, 0 down); PMID 15041039, 21360510, 37257547
- IL21 (interleukin 21): ExTRI2, TFactS, CytReg (7 up, 0 down); PMID 15178704, 20620946, 29212666, 22195747, 31570752
- IL23R (interleukin 23 receptor): ExTRI2; PMID 26413419
- IL24 (interleukin 24): ExTRI2 (2 up, 0 down); PMID 29436412
- IL2RA (interleukin 2 receptor subunit alpha): ExTRI2, TRRUST, DoRothEA_A (5 up, 0 down); PMID 10068671, 14660657, 22888135, 25336459
- IL6 (interleukin 6): ExTRI2 (4 up, 1 down); PMID 28228280, 18521064, 21360510
- IRF1 (interferon regulatory factor 1): ExTRI2, TRRUST, DoRothEA_A (7 up, 0 down); PMID 10068671, 10358173, 10037767, 8007943, 18678606
- IRF4 (interferon regulatory factor 4): ExTRI2; PMID 14581002, 16272311
- ITGAM (integrin subunit alpha M): ExTRI2; PMID 24285835
- JUN (Jun proto-oncogene, AP-1 transcription factor subunit): ExTRI2; PMID 14734615
- KDM5D (lysine demethylase 5D): ExTRI2 (2 up, 0 down); PMID 37344599
- KL (klotho): ExTRI2 (5 up, 0 down); PMID 37875707
- KLRB1 (killer cell lectin like receptor B1): ExTRI2; PMID 12506015
- KMT2A (lysine methyltransferase 2A): ExTRI2 (2 up, 0 down); PMID 28733487, 26059830
- MAP3K8 (mitogen-activated protein kinase kinase kinase 8): ExTRI2; PMID 27095999, 19001140
- MIR223 (microRNA 223): ExTRI2; PMID 36077117
- MMP13 (matrix metallopeptidase 13): ExTRI2; PMID 24933129
- MMP2 (matrix metallopeptidase 2): ExTRI2; PMID 24933129
- MYC (MYC proto-oncogene, bHLH transcription factor): ExTRI2, TRRUST, GEREDB, DoRothEA_A (4 up, 0 down); PMID 10702306
- MYD88 (MYD88 innate immune signal transduction adaptor): ExTRI2; PMID 25589075
- NELFCD (negative elongation factor complex member C/D): ExTRI2; PMID 32010142
- NOS2 (nitric oxide synthase 2): ExTRI2, GEREDB (3 up, 0 down); PMID 15459017, 12488562
- PAGR1 (PAXIP1 associated glutamate rich protein 1): ExTRI2; PMID 14581002
- PDCD1 (programmed cell death 1): ExTRI2; PMID 24711622
- PIM1 (Pim-1 proto-oncogene, serine/threonine kinase): TRRUST, DoRothEA_A; PMID 10068671
- PIM2 (Pim-2 proto-oncogene, serine/threonine kinase): ExTRI2; PMID 31068472
- PPARG (peroxisome proliferator activated receptor gamma): ExTRI2; PMID 33738142
- PRF1 (perforin 1): TRRUST, SIGNOR, GEREDB, DoRothEA_A (4 up, 0 down); PMID 12372421
- RUNX1 (RUNX family transcription factor 1): ExTRI2; PMID 29222089
- RUNX3 (RUNX family transcription factor 3): ExTRI2; PMID 29222089
- S100A4 (S100 calcium binding protein A4): ExTRI2, TRRUST, SIGNOR, DoRothEA_A (6 up, 0 down); PMID 22740693
- SELP (selectin P): ExTRI2; PMID 17114437
- SELPLG (selectin P ligand): ExTRI2; PMID 27505708
- STAT5A (signal transducer and activator of transcription 5A): ExTRI2; PMID 33326784
- STK35 (serine/threonine kinase 35): ExTRI2; PMID 29414823
- SULT2A1 (sulfotransferase family 2A member 1): ExTRI2 (2 up, 0 down); PMID 25829541, 31447845, 27055914
- TAC1 (tachykinin precursor 1): ExTRI2; PMID 15778345
- TBX21 (T-box transcription factor 21): ExTRI2, TRRUST, DoRothEA_A (15 up, 2 down); PMID 19923468, 29212666, 36961447, 24920804, 29853448, 17575072, 24231259, 37546969 and 7 more
- TGFA (transforming growth factor alpha): ExTRI2; PMID 32242147
- THPO (thrombopoietin): ExTRI2; PMID 36226497
- TNC (tenascin C): ExTRI2 (3 up, 0 down); PMID 21205293
- TNF (tumor necrosis factor): ExTRI2, GEREDB (6 up, 0 down); PMID 14707106, 18802110, 24680477, 26285907, 21360510, 18514749
- TNFSF11 (TNF superfamily member 11): ExTRI2; PMID 37009797
- TNFSF4 (TNF superfamily member 4): ExTRI2; PMID 16423055
- TWIST1 (twist family bHLH transcription factor 1): ExTRI2; PMID 18663125
- UNC13D (unc-13 homolog D): ExTRI2; PMID 24842371
- WNT7A (Wnt family member 7A): ExTRI2; PMID 28114283
- YAP1 (Yes1 associated transcriptional regulator): ExTRI2; PMID 30770344

Repressed targets (19):
- TACR1 (tachykinin receptor 1): ExTRI2; PMID 12734344
- GATA3 (GATA binding protein 3): ExTRI2; PMID 9846495
- IL5 (interleukin 5): ExTRI2 (1 up, 2 down); PMID 26990433, 20027288
- FOXP3 (forkhead box P3): ExTRI2; PMID 28621313, 29793131
- IL4 (interleukin 4): ExTRI2 (2 up, 2 down); PMID 20027288, 16195404, 27578456, 19450151
- IL18 (interleukin 18): ExTRI2; PMID 20980973
- CDKN1B (cyclin dependent kinase inhibitor 1B): ExTRI2; PMID 9528771
- STAT1 (signal transducer and activator of transcription 1): ExTRI2; PMID 22968462
- NOS1 (nitric oxide synthase 1): ExTRI2; PMID 19915694
- MPO (myeloperoxidase): ExTRI2; PMID 17109890
- FASLG (Fas ligand): ExTRI2 (0 up, 2 down); PMID 24731448
- IL17F (interleukin 17F): ExTRI2 (0 up, 2 down); PMID 30770344, 20471290
- TSHR (thyroid stimulating hormone receptor): ExTRI2; PMID 16195404
- SOCS3 (suppressor of cytokine signaling 3): ExTRI2, TRRUST, DoRothEA_A (1 up, 2 down); PMID 14559241, 15087447
- BARD1 (BRCA1 associated RING domain 1): ExTRI2; PMID 33439503
- LTA (lymphotoxin alpha): CytReg; PMID 19710469
- CCND3 (cyclin D3): ExTRI2; PMID 18521064
- CXCR3 (C-X-C motif chemokine receptor 3): ExTRI2; PMID 12115663
- RORC (RAR related orphan receptor C): ExTRI2; PMID 20471290

Targets with no sign in the literature, given a positive sign by the database's default rules (35):
- AKT1 (AKT serine/threonine kinase 1): ExTRI2; PMID 33894415
- BCL3 (BCL3 transcription coactivator): ExTRI2; PMID 17114431
- CAT (catalase): ExTRI2; PMID 28097163
- CST3 (cystatin C): ExTRI2; PMID 34176465
- CXCL9 (C-X-C motif chemokine ligand 9): ExTRI2; PMID 20027288
- CYP27B1 (cytochrome P450 family 27 subfamily B member 1): ExTRI2; PMID 32001361
- EBI3 (Epstein-Barr virus induced 3): ExTRI2; PMID 22306691
- FBXW7 (F-box and WD repeat domain containing 7): ExTRI2; PMID 33894415
- FOS (Fos proto-oncogene, AP-1 transcription factor subunit): ExTRI2; PMID 8683106
- GADD45G (growth arrest and DNA damage inducible gamma): ExTRI2; PMID 20027288
- GBP2 (guanylate binding protein 2): ExTRI2; PMID 20027288
- HAVCR1 (hepatitis A virus cellular receptor 1): ExTRI2; PMID 18172549
- HPGD (15-hydroxyprostaglandin dehydrogenase): ExTRI2; PMID 34880125
- HSPB1 (heat shock protein family B (small) member 1): ExTRI2; PMID 34431214
- IFNAR2 (interferon alpha and beta receptor subunit 2): ExTRI2; PMID 10644731
- IGHE (immunoglobulin heavy constant epsilon): ExTRI2; PMID 15637551
- IL12A (interleukin 12A): ExTRI2; PMID 22306691, 33446493
- IRF8 (interferon regulatory factor 8): ExTRI2; PMID 29858012
- JAK2 (Janus kinase 2): ExTRI2; PMID 33446493
- LAG3 (lymphocyte activating 3): ExTRI2; PMID 27095999
- LSM2 (LSM2 homolog, U6 small nuclear RNA and mRNA degradation associated): ExTRI2; PMID 22729903
- NCAM2 (neural cell adhesion molecule 2): ExTRI2; PMID 16840779
- NKG7 (natural killer cell granule protein 7): ExTRI2; PMID 27095999
- NOTCH1 (notch receptor 1): ExTRI2; PMID 34431214, 33894415
- NOX1 (NADPH oxidase 1): TRRUST; PMID 19834108
- NOX4 (NADPH oxidase 4): TRRUST; PMID 19834108
- NSFL1C (NSFL1 cofactor): ExTRI2; PMID 20027288
- OSM (oncostatin M): ExTRI2; PMID 27095999
- RASSF1 (Ras association domain family member 1): ExTRI2; PMID 33796885
- SOCS1 (suppressor of cytokine signaling 1): ExTRI2; PMID 20027288
- STAT3 (signal transducer and activator of transcription 3): ExTRI2; PMID 35224833
- TBC1D10B (TBC1 domain family member 10B): ExTRI2; PMID 32397798
- TFF2 (trefoil factor 2): ExTRI2; PMID 15778345
- TIMP1 (TIMP metallopeptidase inhibitor 1): ExTRI2; PMID 23555662
- TYK2 (tyrosine kinase 2): ExTRI2; PMID 33446493
